MNXR120259: aureobasidin A synthetase

Reaction: S-adenosyl-L-homocysteine + diphosphate + an R-2-hydroxy-3-methylpentanoate-methylvaline-phenylalanine-methylphenylalanyl-[acp] + 2 H(+) + AMP = S-adenosyl-L-methionine + an R-2-hydroxy-3-methylpentanoate-methylvaline-phenylalanyl-[acp] + ATP + L-phenylalanine
Mass and charge balanced.
EC numbers: 6.3.2

The same reaction in each source database:
- MetaCyc RXN-16640 (aureobasidin A synthetase): S-adenosyl-L-methionine + an R-2-hydroxy-3-methylpentanoate-methylvaline-phenylalanyl-[acp] + ATP + L-phenylalanine => an R-2-hydroxy-3-methylpentanoate-methylvaline-phenylalanine-methylphenylalanyl-[acp] + AMP + diphosphate + 2 H+ + S-adenosyl-L-homocysteine
- ModelSEED rxn46798 (aureobasidin A synthetase): ATP + S-Adenosyl-L-methionine + L-Phenylalanine + CPD-17918 = PPi + AMP + S-Adenosyl-homocysteine + 3 H+ + CPD-17919
